Caption: Schematic representation of photosynthetic organisms as heterologous terpenoid biofactories. (A) In cyanobacteria and in algal chloroplasts, photosynthesis provides ATP and NADPH, which are, in turn, used to fix carbon dioxide. Glyceraldehyde 3-phosphate (G3P) links carbon fixation with the rest of metabolism. Pyruvate (PYR) is produced from G3P via glycolysis and these two metabolites are the precursors for the MEP pathway. (B) In eukaryotic algae, mitochondria produce acetyl-CoA (Ac-CoA) from which the MVA pathway is initiated and IPP/DMAPP are produced. Chloroplasts also contribute to the terpenoid precursor pool. Metabolite exchange between cellular compartments, which is not yet fully elucidated, makes terpenoid metabolism more complex.
Paper: Terpenoid Metabolic Engineering in Photosynthetic Microorganisms. Konstantinos Vavitsas, et al. Genes (Basel). 2018 Nov;9(11):520. PMC6266707, F2
Pathway figure: Schematic representation of photosynthetic organisms as heterologous terpenoid biofactories
